Target: NLRX1
Class: catalytic receptor
Family: NOD-like receptor family
Genes: human NLRX1; mouse Nlrx1; rat Nlrx1

Ligands:
- amelenodor (activator, activation; pKd 4.5; human)